MNXR145369: L amino acid ligase Thr Phe

Reaction: L-threonine + ATP + L-phenylalanine = ADP + Thr Phe + phosphate
Not balanced or not checked.
Compounds:
- L-threonine (MNXM142; chebi:57926), C4H9NO3, charge 0, SMILES C[C@@H](O)[C@H]([NH3+])C(=O)[O-]
- ATP (MNXM3; chebi:30616), C10H12N5O13P3, charge -4, SMILES NC1=NC=NC2=C1N=CN2[C@@H]1O[C@H](COP(=O)([O-])OP(=O)([O-])OP(=O)([O-])[O-])[C@@H](O)[C@H]1O
- L-phenylalanine (MNXM741664; chebi:58095), C9H11NO2, charge 0, SMILES [NH3+][C@@H](CC1=CC=CC=C1)C(=O)[O-]
- ADP (MNXM40333; chebi:456216), C10H12N5O10P2, charge -3, SMILES NC1=NC=NC2=C1N=CN2[C@@H]1O[C@H](COP(=O)([O-])OP(=O)([O-])[O-])[C@@H](O)[C@H]1O
- Thr Phe (MNXM732643; biggM:thr_L_phe__L)
- phosphate (MNXM9; chebi:43474), HO4P, charge -2, SMILES [H]OP(=O)([O-])[O-]

The same reaction in each source database:
- BiGG LAAL27 (L amino acid ligase Thr Phe): ADP C10H12N5O10P2 + H+ + Phosphate + Thr Phe C13H18N2O4 = ATP C10H12N5O13P3 + L-Phenylalanine + L-Threonine
